calycosin 7-O-glucoside biosynthesis

Organisms with evidence: Astragalus mongholicus
Source: PlantCyc 17.0

Reactions in order:
1. calycosin + UDP-α-D-glucose => calycosin 7-O-glucoside + UDP + H+ (EC 2.4.1; RXN-16373)
   enzyme: calycosin 7-O-glucosyltransferase [Astragalus mongholicus], encoded by UCGT; evidence: PMID 17253088, 21438882. Note: The expression pattern of the gene encoding the UDPglucose:calycosin 7-O-glucosyltransferase which catalyzed the glucosylation of calycosin yielding calycosin 7-O-glucoside has been investigated in roots, leaves and stems of Astragalus mongholicus. The cDNA encoding the calycosin 7-O-glucosyltransferase (UCGT) has been cloned and its transcription explored by real-time PCR under low temperature stress. It could be shown that UCGT transcription gradually increased and peaked after 12 hours of cold treatment in leaves at 2 degrees Celsius and stayed at this expression level for the 10 days of investigation. Although calycosin 7-O-glucoside accumulated in roots under cold stress the expression level for UCGT declined in this organ. However, the expression level of UCGT under the same cold stress was very high in leaves indicating that the biosynthesis of calycosin 7-O-glucoside took place in the leaves. The transportation of calycosin 7-O-glucoside could be demonstrated in phloem exudate supporting the hypothesis that after the biosynthesis in the leaves calycosin 7-O-glucoside was transported to the roots of Astragalus mongholicus, where it is deposited in the vacuole of the cells. In addition, the expression of UCGT was significantly induced by UV-irradiation but slowly declined after peaking at day 8 of the UV treatment.

Genes (1): UCGT

Identifier: PWY-7633
Pathway class: Glycosylation; Isoflavonoid Biosynthesis
Linked pathways: calycosin -> (-)-maackiain biosynthesis
Expected taxonomic range: Fabaceae
References: PMID 12198969, 15752625, 12735475, 12166972, 16569074, 9657051, 14637172, 17904596, 18583351, 21647549, 16006598, 17253088, 21438882

Summary:
Calycosin and its 7-O-glucoside calycosin 7-O-glucoside are isoflavonoids found in herbs used particularly in traditional Chinese medicine (TCM). The dried roots of Astragalus mongholicus referred to as Radix astragali are especially high in both calycosin and calycosin 7-O-glucoside [PMID 12198969, 15752625] and considered the most bioactive compounds in this Chinese drug [PMID 12735475]. This is reflected by the market prices where roots with the highest isoflavone content are also the most expensive ones [PMID 12166972]. The various pharmaceutical properties of calycosin and calycosin 7-O-glucoside have been employed as antiperspirant, immunostimulant, dietary supplement for women with menopausal irregularities, in cancer therapy [PMID 16569074, 9657051] and as protector of endothelial cells from hypoxia-induced barrier impairment [PMID 14637172]. Although also occurring in non-leguminous taxa isoflavonoids such as calycosin and calycosin 7-O-glucoside are typical compounds found predominantly in legumes [PMID 17904596]. The pathway towards calycosin 7-O-glucoside branches out from the maackiain biosynthesis at the intermediate calycosin. It could be shown in expression analyses that the genes coding for enzymes involved in the making of calycosin 7-O-glucoside can be traced back as far as to the phenylpropanoid biosynthesis, initial reactions (phenylalanine ammonia lyase - PAL) [PMID 18583351], via flavonoid biosynthesis (chalcone reductase - CHR) [PMID 21647549], isoflavonoid biosynthesis I (chalcone isomerase - CHI), formononetin biosynthesis (isoflavone O-methyltransferase - IOMT) and maackiain biosynthesis (isoflavone 3'-hydroxylase - I3'H) [PMID 17253088]. The latter, i.e. isoflavone 3'-hydroxylase (I3'H) was shown to be induced in the same way as the calycosin 7-O-glucosyltransferase (UCGT) in Astralagus mongholicus by low temperature stress [PMID 17253088] and UV-irradiation [PMID 21438882]. Interestingly, calycosin 7-O-glucoside accumulates both in roots and leaves of Astralagus mongholicus although the gene is rarely expressed in roots indicating that the biosynthesis of calycosin 7-O-glucoside takes place in the leaves. The transportation of calycosin 7-O-glucoside could be demonstrated in phloem exudate supporting the hypothesis that after the biosynthesis in the leaves calycosin 7-O-glucoside was transported to the roots of Astragalus mongholicus, and is deposited in the vacuole of the cells [PMID 17253088]. The deposition of calycosin 7-O-glucoside in the vacuole is in accordance to the observation that in this organelle secondary metabolites are less prone to interfere with metabolism or act as toxins [PMID 16006598].
